Transport systems of one family in the Transporter Classification Database (α-Type Channels).

The E5 viroporin protein of 83 aas and 3 TMSs (Wetherill et al. 2012). It forms hexameric channels with TMS2 lining the pore, creating a water column through which ions and small molecules, including H+, can pass fairly non-specifically (Mahato and Fischer 2016). A "snapshot" structure of the putative open pore of the protein bundle suggested the proposed low channel selectivity (Mahato and Fischer 2016). The protein is involved in signalling and protein trafficking. Its gene may be an oncogene (Scott and Griffin 2015).The protein also interacts with the fourth TMS of the 16 kDa c subunit of the human vacuolar H+-ATPase (Mahato and Fischer 2018).
Example: E5 protein of high-risk human papillomavirus (cervical cancer-causing) type 16 (HPV16)
Substrates: ion
Protein: E5 (P06927) - Probable protein E5 - Human papillomavirus type 16 - 3 TMS - Host membrane / Multi-pass membrane protein

Human papillomavirus type 82 E5 protein of 84 aas and 3 TMSs.
Example: E5 of human papillomavirus type 82
Substrates: molecule
Protein: Q9IR54 - E5 protein - Human papillomavirus type 82 - 3 TMS

Human papillomavirus type 39 E5 protein of 72 aas and 2 TMSs.
Example: E5 protein of human papillomavirus type 39
Substrates: molecule
Protein: T2A6U9 - E5 - Human papillomavirus type 39 - 2 TMS

Common chimpanzee papillomavirus 1 E5 protein of 94 aas and 3 TMSs
Example: E5 protein of the common chimpanzee papillomavirus 1
Substrates: molecule
Protein: O37389 - E5 - Common chimpanzee papillomavirus 1 - 3 TMS

Human papillomavirus type 6 E5a protein of 91 aas and 3 TMSs.
Example: E5a protein of human papillomavirus type 6
Substrates: molecule
Protein: Q9QLP1 - E5A - Human papillomavirus type 6 - 2 TMS

The entry described above is The Human Papillomavirus type 16 E5 Viroporin (HPV-E5) Family (TC 1.A.97).